Escherichia coli serotype O:152 O antigen biosynthesis (MetaCyc pathway; reactions matched in BKMS-react)

- N-acetylglucosaminyldiphosphoundecaprenol glucosyltransferase (EC 2.4.1.188); UDP-Glc:alpha-D-GlcNAc-glucosaminyl-diphosphoundecaprenol beta-1,3-glucosyltransferase (EC 2.4.1.305): UDP-alpha-D-glucose + N-acetyl-D-glucosaminyl-diphospho-ditrans,octacis-undecaprenol = UDP + beta-D-glucosyl-(1->4)-N-acetyl-D-glucosaminyl-diphospho-ditrans,octacis-undecaprenol
   note: natural substrates
   ids: KEGG R06047,R06062; MetaCyc 2.4.1.188-RXN,RXN-14559; BRENDA BR44183,BS322283
-  (EC 2.4.1): UDP-alpha-D-glucose + beta-D-Glc-(1rarr3)-alpha-D-GlcNAc-PP-Und = alpha-D-Glc-(1rarr2)-beta-D-Glc-(1rarr3)-alpha-D-GlcNAc-PP-Und + UDP + H+
   note: natural substrates
   ids: MetaCyc RXN-22144
- UDP-N-acetylglucosamine-undecaprenyl-phosphate N-acetylglucosaminephosphotransferase (EC 2.7.8.33) [Escherichia coli K-12 wecA; Bacillus subtilis subsp. subtilis str. 168 tagO]: UDP-N-acetyl-alpha-D-glucosamine + ditrans,octacis-undecaprenyl phosphate = UMP + N-acetyl-alpha-D-glucosaminyl-diphospho-ditrans,octacis-undecaprenol
   note: natural substrates
   ids: KEGG R08856; MetaCyc GLCNACPTRANS-RXN; BRENDA BR49478
-  (EC 2.4.1): UDP-N-acetyl-alpha-D-glucosamine + alpha-D-Glc-(1rarr2)-beta-D-Glc-(1rarr3)-alpha-D-GlcNAc-PP-Und = UMP + alpha-D-GlcNAc-(1rarrPrarr6)-alpha-D-Glc-(1rarr2)-beta-D-Glc-(1rarr3)-alpha-D-GlcNAc-PP-Und + H+
   note: natural substrates
   ids: MetaCyc RXN-22145
-  (EC 2.4.1): dTDP-beta-L-rhamnose + alpha-D-GlcNAc-(1rarrPrarr6)-alpha-D-Glc-(1rarr2)-beta-D-Glc-(1rarr3)-alpha-D-GlcNAc-PP-Und = beta-L-Rha-(1rarr4)-alpha-D-GlcNAc-(1rarrPrarr6)-alpha-D-Glc-(1rarr2)-beta-D-Glc-(1rarr3)-alpha-D-GlcNAc-PP-Und + dTDP + H+
   note: natural substrates
   ids: MetaCyc RXN-22146
- no enzyme assigned: beta-L-Rha-(1rarr4)-alpha-D-GlcNAc-(1rarrPrarr6)-alpha-D-Glc-(1rarr2)-beta-D-Glc-(1rarr3)-alpha-D-GlcNAc-PP-Und + H+ = beta-L-Rha-(1rarr4)-alpha-D-GlcNAc-(1rarrPrarr6)-alpha-D-Glc-(1rarr2)-beta-D-Glc-(1rarr3)-alpha-D-GlcNAc-PP-Und + H+
   note: natural substrates
   ids: MetaCyc RXN-22147
-  (EC 2.4.99): beta-L-Rha-(1rarr4)-alpha-D-GlcNAc-(1rarrPrarr6)-alpha-D-Glc-(1rarr2)-beta-D-Glc-(1rarr3)-alpha-D-GlcNAc-PP-Und = Escherichia coli serotype O:152 O antigen + di-trans,octa-cis-undecaprenyl diphosphate + H+
   note: natural substrates, protein
   ids: MetaCyc RXN-22148
Gene names in square brackets are Swiss-Prot proteins with that EC number.